MAB21L1 (mab-21-like 1 (C. elegans))
Signalling relations curated in SPIKE. Organism: Homo sapiens.

- Upstream: PAX6 activates (+) MAB21L1 by transcription regulation [Yamada 2003, PMID 12642482]
- Downstream: MAB21L1 activates (+) FOXE3 by transcription regulation [Yamada 2003, PMID 12642482]